Pyruvate fermentation to lactate in Streptococcus thermophilus (strain ATCC BAA-491 / LMD-9)

Class: Fermentation

Sub-pathway: (S)-lactate from pyruvate
Step 1 of 1: L-lactate dehydrogenase, gene ldh (STER_1257), UniProt Q03K30, EC 1.1.1.27
  (S)-lactate + NAD(+) = pyruvate + NADH + H(+) [RHEA:23444]
  Regulation: Allosterically activated by fructose 1,6-bisphosphate (FBP).
  Location: Cytoplasm
  Function: Catalyzes the conversion of lactate to pyruvate.
  Evidence for the pathway: by sequence model
